Regulated entity: MBP
Type: protein
Organism: Homo sapiens
Identifier: P02686
Protein name: Myelin basic protein

Curated causal relations that act on it:
RXRG (Retinoic acid receptor RXR-gamma) up-regulates the quantity of MBP by transcriptional regulation (indirect).
  Evidence (PMID 31390799): RXRγ gene silencing reduces the ability of the drugs to promote MBP expression.

SMO (Protein smoothened) up-regulates the quantity of MBP by transcriptional regulation (indirect).
  Evidence (PMID 35082605; Mus musculus; Non-canonical pathway (Gli1-indipendent): SMO/AMPK): We show that GSA-10 promotes Gli2 upregulation, MBP and MAL/OPALIN expression via Smo/AMPactivated Protein Kinase (AMPK) signaling, and efficiently increases the number of axonal contact/ensheathment for each oligodendroglial cell.

CNP (Myelin protein CNP) down-regulates the activity of MBP.
  Evidence (PMID 28076777): We provide evidence that CNP directly associates with and organizes the actin cytoskeleton, thereby providing an intracellular strut that counteracts membrane compaction by myelin basic protein (MBP).

ERK1/2 (protein family: MAPK3, MAPK1) down-regulates MBP by phosphorylation.
  Evidence (PMID 16401070; Homo sapiens, brain; inferred from 70% family members): Phosphorylation decreased the ability of mbp to polymerize actin and to bundle actin filaments but had no effect on the dissociation constant of the mbp-actin complex or on the ability of ca2+-calmodulin to dissociate the complex. The most significant effect of phosphorylation on the mbp-actin complex was a dramatic reduction in its ability to bind to negatively charged lipid bilayers. The identification of myelin basic protein (phosphorylation at -pro-arg-thr-pro-) as a substrate for the erk kinases (fig. 1) demonstrates that there are other determinants important for substrate recognition than those present in the originally identified consensus sequence.

Gbeta (protein family: GNB5, GNB3, GNB1, GNB2, GNB4) down-regulates MBP by phosphorylation.
  Evidence (PMID 16401070; Homo sapiens, brain; inferred from 70% family members): Phosphorylation decreased the ability of mbp to polymerize actin and to bundle actin filaments but had no effect on the dissociation constant of the mbp-actin complex or on the ability of ca2+-calmodulin to dissociate the complex. The most significant effect of phosphorylation on the mbp-actin complex was a dramatic reduction in its ability to bind to negatively charged lipid bilayers. The identification of myelin basic protein (phosphorylation at -pro-arg-thr-pro-) as a substrate for the erk kinases (fig. 1) demonstrates that there are other determinants important for substrate recognition than those present in the originally identified consensus sequence.

MAPK1 (Mitogen-activated protein kinase 1) down-regulates MBP by phosphorylation at Thr232 (KNIVTPRtPPPSQGK).
  Evidence (PMID 1939237; Homo sapiens): Phosphorylation decreased the ability of mbp to polymerize actin and to bundle actin filaments but had no effect on the dissociation constant of the mbp-actin complex or on the ability of ca2+-calmodulin to dissociate the complex. The most significant effect of phosphorylation on the mbp-actin complex was a dramatic reduction in its ability to bind to negatively charged lipid bilayers. The identification of myelin basic protein (phosphorylation at -pro-arg-thr-pro-) as a substrate for the erk kinases (fig. 1) demonstrates that there are other determinants important for substrate recognition than those present in the originally identified consensus sequence.
  Evidence (PMID 16401070; Homo sapiens, brain): Phosphorylation decreased the ability of mbp to polymerize actin and to bundle actin filaments but had no effect on the dissociation constant of the mbp-actin complex or on the ability of ca2+-calmodulin to dissociate the complex. The most significant effect of phosphorylation on the mbp-actin complex was a dramatic reduction in its ability to bind to negatively charged lipid bilayers. The identification of myelin basic protein (phosphorylation at -pro-arg-thr-pro-) as a substrate for the erk kinases (fig. 1) demonstrates that there are other determinants important for substrate recognition than those present in the originally identified consensus sequence.

MAPK3 (Mitogen-activated protein kinase 3) down-regulates MBP by phosphorylation at Thr232 (KNIVTPRtPPPSQGK).
  Evidence (PMID 16401070; Homo sapiens, brain): Phosphorylation decreased the ability of mbp to polymerize actin and to bundle actin filaments but had no effect on the dissociation constant of the mbp-actin complex or on the ability of ca2+-calmodulin to dissociate the complex. The most significant effect of phosphorylation on the mbp-actin complex was a dramatic reduction in its ability to bind to negatively charged lipid bilayers. The identification of myelin basic protein (phosphorylation at -pro-arg-thr-pro-) as a substrate for the erk kinases (fig. 1) demonstrates that there are other determinants important for substrate recognition than those present in the originally identified consensus sequence.
  Evidence (PMID 1939237; Homo sapiens): Phosphorylation decreased the ability of mbp to polymerize actin and to bundle actin filaments but had no effect on the dissociation constant of the mbp-actin complex or on the ability of ca2+-calmodulin to dissociate the complex. The most significant effect of phosphorylation on the mbp-actin complex was a dramatic reduction in its ability to bind to negatively charged lipid bilayers. The identification of myelin basic protein (phosphorylation at -pro-arg-thr-pro-) as a substrate for the erk kinases (fig. 1) demonstrates that there are other determinants important for substrate recognition than those present in the originally identified consensus sequence.

UHMK1 (Serine/threonine-protein kinase Kist) down-regulates MBP by phosphorylation at Ser299 (GRDSRSGsPMARR).
  Evidence (PMID 10880969; Homo sapiens): Phosphorylation decreased the ability of mbp to polymerize actin and to bundle actin filaments but had no effect on the dissociation constant of the mbp-actin complex or on the ability of ca2+-calmodulin to dissociate the complex. The most significant effect of phosphorylation on the mbp-actin complex was a dramatic reduction in its ability to bind to negatively charged lipid bilayers. Mass spectrometry and peptide sequencing allowed us to identify serine 164 of mbp as the unique site phosphorylated by kis. Phosphorylation of synthetic peptides indicated the importance of the proline residue at position +1.
  Evidence (PMID 16401070; Homo sapiens, brain): Phosphorylation decreased the ability of mbp to polymerize actin and to bundle actin filaments but had no effect on the dissociation constant of the mbp-actin complex or on the ability of ca2+-calmodulin to dissociate the complex. The most significant effect of phosphorylation on the mbp-actin complex was a dramatic reduction in its ability to bind to negatively charged lipid bilayers. Mass spectrometry and peptide sequencing allowed us to identify serine 164 of mbp as the unique site phosphorylated by kis. Phosphorylation of synthetic peptides indicated the importance of the proline residue at position +1.

MAPK1 (Mitogen-activated protein kinase 1) acts, with unknown effect, on MBP by phosphorylation at Thr229 (HFFKNIVtPRTPPPS).
  Evidence (PMID 12760422; Homo sapiens, JURKAT cell): Thr94 in bovine myelin basic protein is a second phosphorylation site for 42-kDa mitogen-activated protein kinase (ERK2).

PRKACA (cAMP-dependent protein kinase catalytic subunit alpha) acts, with unknown effect, on MBP by phosphorylation at Ser146 (RPSQRHGsKYLATAS), Ser295 (FKLGGRDsRSGSPMA), Ser266 (FGYGGRAsDYKSAHK), Thr169 (FLPRHRDtGILDSIG), Ser141 (MASQKRPsQRHGSKY), Ser190 (RGAPKRGsGKDSHHP).
  Evidence (PMID 2413024; in vitro): Ser-46 and Ser-151 were specifically phosphorylated by protein kinase C, whereas Thr-34 and Ser-115 were phosphorylated preferentially by protein kinase A. Both kinases reacted with Ser-8, Ser-11, Ser-55, Ser-110, Ser-132, and Ser-161
  Evidence (PMID 2413024; in vitro): Ser-46 and Ser-151 were specifically phosphorylated by protein kinase C, whereas Thr-34 and Ser-115 were phosphorylated preferentially by protein kinase A. Both kinases reacted with Ser-8, Ser-11, Ser-55, Ser-110, Ser-132, and Ser-164
  Evidence (PMID 2413024; in vitro): Ser-46 and Ser-151 were specifically phosphorylated by protein kinase C, whereas Thr-34 and Ser-115 were phosphorylated preferentially by protein kinase A. Both kinases reacted with Ser-8, Ser-11, Ser-55, Ser-110, Ser-132, and Ser-163
  Evidence (PMID 2413024; in vitro): Ser-46 and Ser-151 were specifically phosphorylated by protein kinase C, whereas Thr-34 and Ser-115 were phosphorylated preferentially by protein kinase A. Both kinases reacted with Ser-8, Ser-11, Ser-55, Ser-110, Ser-132, and Ser-165
  Evidence (PMID 2413024; in vitro): Ser-46 and Ser-151 were specifically phosphorylated by protein kinase C, whereas Thr-34 and Ser-115 were phosphorylated preferentially by protein kinase A. Both kinases reacted with Ser-8, Ser-11, Ser-55, Ser-110, Ser-132, and Ser-162

PRKCA (Protein kinase C alpha type) acts, with unknown effect, on MBP by phosphorylation at Ser285 (VDAQGTLsKIFKLGG), Ser141 (MASQKRPsQRHGSKY), Ser266 (FGYGGRAsDYKSAHK), Ser295 (FKLGGRDsRSGSPMA), Ser249 (GLSLSRFsWGAEGQR), Ser190 (RGAPKRGsGKDSHHP), Ser146 (RPSQRHGsKYLATAS).
  Evidence (PMID 2413024; in vitro): MBP was phosphorylated by either protein kinase A or C   Subsequent amino acid analysis and/or sequential Edman degradation of the purified phosphopeptides, together with the known primary sequence of this protein, revealed that Ser-46 and Ser-151 were specifically phosphorylated by protein kinase C, whereas Thr-34 and Ser-115 were phosphorylated preferentially by protein kinase A. Both kinases reacted with Ser-8, Ser-11, Ser-55, Ser-110, Ser-132, and Ser-161 at various reaction velocities.